Left side:
- C30 botryococcene: CHEBI:70786; formula C30H50, charge 0; SMILES C=C[C@@](C)(/C=C/[C@H](C)CC/C=C(\C)CCC=C(C)C)CC/C=C(\C)CCC=C(C)C
- S-adenosyl-L-methionine [S-adenosyl-L-methionine zwitterion]: CHEBI:59789; formula C15H23N6O5S, charge 1; SMILES C[S+](CC[C@H]([NH3+])C(=O)[O-])C[C@H]1O[C@@H](n2cnc3c(N)ncnc32)[C@H](O)[C@@H]1O
Right side:
- 20-methyl-21,22-didehydro-20,21-dihydrobotryococcene: CHEBI:70864; formula C31H52, charge 0; SMILES C=C[C@@](C)(/C=C/[C@H](C)CC/C=C(\C)CCC(C)C(=C)C)CC/C=C(\C)CCC=C(C)C
- S-adenosyl-L-homocysteine [S-adenosyl-L-homocysteine zwitterion]: CHEBI:57856; formula C14H20N6O5S, charge 0; SMILES Nc1ncnc2c1ncn2[C@@H]1O[C@H](CSCC[C@H]([NH3+])C(=O)[O-])[C@@H](O)[C@H]1O
- H(+) [hydron]: CHEBI:15378; formula H, charge 1; SMILES [H+]
Reaction SMILES (left to right): C=C[C@@](C)(/C=C/[C@H](C)CC/C=C(\C)CCC=C(C)C)CC/C=C(\C)CCC=C(C)C.C[S+](CC[C@H]([NH3+])C(=O)[O-])C[C@H]1O[C@@H](N2C=NC3=C2N=CN=C3N)[C@H](O)[C@@H]1O>>C=C[C@@](C)(/C=C/[C@H](C)CC/C=C(\C)CCC(C)C(=C)C)CC/C=C(\C)CCC=C(C)C.NC1=NC=NC2=C1N=CN2[C@@H]1O[C@H](CSCC[C@H]([NH3+])C(=O)[O-])[C@@H](O)[C@H]1O.[H+]
Status: approved, chemically balanced.

Literature: PMID:22241476

These participants make up RHEA:34667: C30 botryococcene + S-adenosyl-L-methionine = 20-methyl-21,22-didehydro-20,21-dihydrobotryococcene + S-adenosyl-L-homocysteine + H(+)
Cross-references: MetaCyc RXN-13282; KEGG R10197
Comment: RHEA:34667 part of RHEA:34655
